sphingomyelin deacylase
Rhea reaction RHEA:30915

Enzyme classification: EC 3.5.1.109, sphingomyelin deacylase
Equation: a beta-D-glucosyl-(1<->1')-N-acylsphing-4-enine + H2O = beta-D-glucosyl-(1<->1)-sphing-4-enine + a fatty acid
Left side:
- a beta-D-glucosyl-(1<->1')-N-acylsphing-4-enine [β-D-glucosyl-N-acylsphingosine]: CHEBI:22801; formula C25H46NO8R, charge 0; SMILES *C(=O)N[C@@H](CO[C@@H]1O[C@H](CO)[C@@H](O)[C@H](O)[C@H]1O)[C@H](O)/C=C/CCCCCCCCCCCCC
- H2O [water]: CHEBI:15377; formula H2O, charge 0; SMILES O
Right side:
- beta-D-glucosyl-(1<->1)-sphing-4-enine [β-D-glucosylsphingosine(1+)]: CHEBI:83992; formula C24H48NO7, charge 1; SMILES CCCCCCCCCCCCC/C=C/[C@@H](O)[C@@H]([NH3+])CO[C@@H]1O[C@H](CO)[C@@H](O)[C@H](O)[C@H]1O
- a fatty acid [fatty acid anion]: CHEBI:28868; formula CO2R, charge -1; SMILES *C(=O)[O-]
Reaction SMILES (left to right): *C(=O)N[C@@H](CO[C@@H]1O[C@H](CO)[C@@H](O)[C@H](O)[C@H]1O)[C@H](O)/C=C/CCCCCCCCCCCCC.[H]O[H]>>CCCCCCCCCCCCC/C=C/[C@@H](O)[C@@H]([NH3+])CO[C@@H]1O[C@H](CO)[C@@H](O)[C@H](O)[C@H]1O.*C(=O)[O-]
Status: approved, chemically balanced.
Cross-references: MetaCyc RXN-12340
Specific form of: a beta-D-glucosylceramide + H2O = a  beta-D-glucosyll-(1<->1')-sphingoid base + a fatty acid (RHEA:78531)

Enzymes curated in Swiss-Prot (1 proteins, 1 organisms):
- Homo sapiens (Human): ASAH1, Acid ceramidase (Q13510; physiological direction left-to-right; experimental; PMID:26898341, PMID:7852294)

Literature: PMID:10951276, PMID:10970788
